Neurotransmitter
Organism: Homo sapiens
Source: NeuronChatDB

Ligand -> receptor pairs (+ joins subunits):
1. Glu (made or released through GLS+SLC17A6+SLC17A7+SLC17A8) -> GRIN1
2. Glu (made or released through GLS+SLC17A6+SLC17A7+SLC17A8) -> GRIN2A
3. Glu (made or released through GLS+SLC17A6+SLC17A7+SLC17A8) -> GRIN2B
4. Glu (made or released through GLS+SLC17A6+SLC17A7+SLC17A8) -> GRIN2C
5. Glu (made or released through GLS+SLC17A6+SLC17A7+SLC17A8) -> GRIN2D
6. Glu (made or released through GLS+SLC17A6+SLC17A7+SLC17A8) -> GRIN3A
7. Glu (made or released through GLS+SLC17A6+SLC17A7+SLC17A8) -> GRIN3B
8. Glu (made or released through GLS+SLC17A6+SLC17A7+SLC17A8) -> GRIA1
9. Glu (made or released through GLS+SLC17A6+SLC17A7+SLC17A8) -> GRIA2
10. Glu (made or released through GLS+SLC17A6+SLC17A7+SLC17A8) -> GRIA3
11. Glu (made or released through GLS+SLC17A6+SLC17A7+SLC17A8) -> GRIA4
12. Glu (made or released through GLS+SLC17A6+SLC17A7+SLC17A8) -> GRIK1
13. Glu (made or released through GLS+SLC17A6+SLC17A7+SLC17A8) -> GRIK2
14. Glu (made or released through GLS+SLC17A6+SLC17A7+SLC17A8) -> GRIK3
15. Glu (made or released through GLS+SLC17A6+SLC17A7+SLC17A8) -> GRIK4
16. Glu (made or released through GLS+SLC17A6+SLC17A7+SLC17A8) -> GRIK5
17. Glu (made or released through GLS+SLC17A6+SLC17A7+SLC17A8) -> GRM1
18. Glu (made or released through GLS+SLC17A6+SLC17A7+SLC17A8) -> GRM5
19. Glu (made or released through GLS+SLC17A6+SLC17A7+SLC17A8) -> GRM4
20. Glu (made or released through GLS+SLC17A6+SLC17A7+SLC17A8) -> GRM6
21. Glu (made or released through GLS+SLC17A6+SLC17A7+SLC17A8) -> GRM7
22. Glu (made or released through GLS+SLC17A6+SLC17A7+SLC17A8) -> GRM8
23. Glu (made or released through GLS+SLC17A6+SLC17A7+SLC17A8) -> GRM2
24. Glu (made or released through GLS+SLC17A6+SLC17A7+SLC17A8) -> GRM3
25. GABA (made or released through GAD1+GAD2+SLC32A1) -> GABRA1
26. GABA (made or released through GAD1+GAD2+SLC32A1) -> GABRA2
27. GABA (made or released through GAD1+GAD2+SLC32A1) -> GABRA3
28. GABA (made or released through GAD1+GAD2+SLC32A1) -> GABRA4
29. GABA (made or released through GAD1+GAD2+SLC32A1) -> GABRA5
30. GABA (made or released through GAD1+GAD2+SLC32A1) -> GABRA6
31. GABA (made or released through GAD1+GAD2+SLC32A1) -> GABRB1
32. GABA (made or released through GAD1+GAD2+SLC32A1) -> GABRB2
33. GABA (made or released through GAD1+GAD2+SLC32A1) -> GABRB3
34. GABA (made or released through GAD1+GAD2+SLC32A1) -> GABRG1
35. GABA (made or released through GAD1+GAD2+SLC32A1) -> GABRG2
36. GABA (made or released through GAD1+GAD2+SLC32A1) -> GABRG3
37. GABA (made or released through GAD1+GAD2+SLC32A1) -> GABBR1
38. GABA (made or released through GAD1+GAD2+SLC32A1) -> GABBR2
39. Ach (made or released through CHAT+SLC18A3) -> CHRNA1
40. Ach (made or released through CHAT+SLC18A3) -> CHRNA2
41. Ach (made or released through CHAT+SLC18A3) -> CHRNA3
42. Ach (made or released through CHAT+SLC18A3) -> CHRNA4
43. Ach (made or released through CHAT+SLC18A3) -> CHRNA5
44. Ach (made or released through CHAT+SLC18A3) -> CHRNA6
45. Ach (made or released through CHAT+SLC18A3) -> CHRNA7
46. Ach (made or released through CHAT+SLC18A3) -> CHRNA9
47. Ach (made or released through CHAT+SLC18A3) -> CHRNA10
48. Ach (made or released through CHAT+SLC18A3) -> CHRNB1
49. Ach (made or released through CHAT+SLC18A3) -> CHRNB2
50. Ach (made or released through CHAT+SLC18A3) -> CHRNB3
51. Ach (made or released through CHAT+SLC18A3) -> CHRNB4
52. Ach (made or released through CHAT+SLC18A3) -> CHRND
53. Ach (made or released through CHAT+SLC18A3) -> CHRNE
54. Ach (made or released through CHAT+SLC18A3) -> CHRNG
55. Ach (made or released through CHAT+SLC18A3) -> CHRM1
56. Ach (made or released through CHAT+SLC18A3) -> CHRM2
57. Ach (made or released through CHAT+SLC18A3) -> CHRM3
58. Ach (made or released through CHAT+SLC18A3) -> CHRM4
59. Ach (made or released through CHAT+SLC18A3) -> CHRM5
60. Ach (made or released through degradation) -> ACHE
61. Gly (made or released through SHMT1+SHMT2+SLC32A1) -> GLRA1
62. Gly (made or released through SHMT1+SHMT2+SLC32A1) -> GLRA2
63. Gly (made or released through SHMT1+SHMT2+SLC32A1) -> GLRA3
64. Gly (made or released through SHMT1+SHMT2+SLC32A1) -> GLRA4
65. Gly (made or released through SHMT1+SHMT2+SLC32A1) -> GLRB
66. Gly (made or released through uptake) -> SLC6A9
67. Gly (made or released through uptake) -> SLC6A5
68. 5HT (made or released through TPH1+TPH2+DDC+SLC18A1+SLC18A2) -> HTR1A
69. 5HT (made or released through TPH1+TPH2+DDC+SLC18A1+SLC18A2) -> HTR1B
70. 5HT (made or released through TPH1+TPH2+DDC+SLC18A1+SLC18A2) -> HTR1D
71. 5HT (made or released through TPH1+TPH2+DDC+SLC18A1+SLC18A2) -> HTR1E
72. 5HT (made or released through TPH1+TPH2+DDC+SLC18A1+SLC18A2) -> HTR1F
73. 5HT (made or released through TPH1+TPH2+DDC+SLC18A1+SLC18A2) -> HTR2A
74. 5HT (made or released through TPH1+TPH2+DDC+SLC18A1+SLC18A2) -> HTR2B
75. 5HT (made or released through TPH1+TPH2+DDC+SLC18A1+SLC18A2) -> HTR2C
76. 5HT (made or released through TPH1+TPH2+DDC+SLC18A1+SLC18A2) -> HTR3A
77. 5HT (made or released through TPH1+TPH2+DDC+SLC18A1+SLC18A2) -> HTR3B
78. 5HT (made or released through TPH1+TPH2+DDC+SLC18A1+SLC18A2) -> HTR3C
79. 5HT (made or released through TPH1+TPH2+DDC+SLC18A1+SLC18A2) -> HTR3D
80. 5HT (made or released through TPH1+TPH2+DDC+SLC18A1+SLC18A2) -> HTR3E
81. 5HT (made or released through TPH1+TPH2+DDC+SLC18A1+SLC18A2) -> HTR4
82. 5HT (made or released through TPH1+TPH2+DDC+SLC18A1+SLC18A2) -> HTR5A
83. 5HT (made or released through TPH1+TPH2+DDC+SLC18A1+SLC18A2) -> HTR6
84. 5HT (made or released through TPH1+TPH2+DDC+SLC18A1+SLC18A2) -> HTR7
85. 5HT (made or released through uptake) -> SLC6A4
86. DA (made or released through TH+DDC+SLC18A1+SLC18A2) -> DRD1
87. DA (made or released through TH+DDC+SLC18A1+SLC18A2) -> DRD5
88. DA (made or released through TH+DDC+SLC18A1+SLC18A2) -> DRD2
89. DA (made or released through TH+DDC+SLC18A1+SLC18A2) -> DRD3
90. DA (made or released through TH+DDC+SLC18A1+SLC18A2) -> DRD4
91. DA (made or released through uptake) -> SLC6A3
92. DA (made or released through degradation) -> COMT
93. Epi (made or released through TH+DDC+DBH+PNMT+SLC18A1+SLC18A2) -> ADRA1A
94. Epi (made or released through TH+DDC+DBH+PNMT+SLC18A1+SLC18A2) -> ADRA1B
95. Epi (made or released through TH+DDC+DBH+PNMT+SLC18A1+SLC18A2) -> ADRA1D
96. Epi (made or released through TH+DDC+DBH+PNMT+SLC18A1+SLC18A2) -> ADRA2A
97. Epi (made or released through TH+DDC+DBH+PNMT+SLC18A1+SLC18A2) -> ADRA2B
98. Epi (made or released through TH+DDC+DBH+PNMT+SLC18A1+SLC18A2) -> ADRA2C
99. Epi (made or released through TH+DDC+DBH+PNMT+SLC18A1+SLC18A2) -> ADRB1
100. Epi (made or released through TH+DDC+DBH+PNMT+SLC18A1+SLC18A2) -> ADRB2
101. Epi (made or released through TH+DDC+DBH+PNMT+SLC18A1+SLC18A2) -> ADRB3
102. NE (made or released through TH+DDC+DBH+SLC18A1+SLC18A2) -> ADRA1A
103. NE (made or released through TH+DDC+DBH+SLC18A1+SLC18A2) -> ADRA1B
104. NE (made or released through TH+DDC+DBH+SLC18A1+SLC18A2) -> ADRA1D
105. NE (made or released through TH+DDC+DBH+SLC18A1+SLC18A2) -> ADRA2A
106. NE (made or released through TH+DDC+DBH+SLC18A1+SLC18A2) -> ADRA2B
107. NE (made or released through TH+DDC+DBH+SLC18A1+SLC18A2) -> ADRA2C
108. NE (made or released through TH+DDC+DBH+SLC18A1+SLC18A2) -> ADRB1
109. NE (made or released through TH+DDC+DBH+SLC18A1+SLC18A2) -> ADRB2
110. NE (made or released through TH+DDC+DBH+SLC18A1+SLC18A2) -> ADRB3
111. NE (made or released through uptake) -> SLC6A2
112. NE (made or released through degradation) -> COMT

Ligand-side genes: CHAT (Choline O-acetyltransferase); DBH (Dopamine beta-hydroxylase); DDC (Aromatic-L-amino-acid decarboxylase); GAD1 (Glutamate decarboxylase 1); GAD2 (Glutamate decarboxylase 2); GLS (Glutaminase kidney isoform, mitochondrial); PNMT (Phenylethanolamine N-methyltransferase); SHMT1 (Serine hydroxymethyltransferase, cytosolic); SHMT2 (Serine hydroxymethyltransferase, mitochondrial); SLC17A6 (Vesicular glutamate transporter 2); SLC17A7 (Vesicular glutamate transporter 1); SLC17A8 (Vesicular glutamate transporter 3); SLC18A1 (Chromaffin granule amine transporter); SLC18A2 (Synaptic vesicular amine transporter); SLC18A3 (Vesicular acetylcholine transporter); SLC32A1 (Vesicular inhibitory amino acid transporter); TH (Tyrosine 3-monooxygenase); TPH1 (Tryptophan 5-hydroxylase 1); TPH2 (Tryptophan 5-hydroxylase 2); degradation; uptake
Receptor genes: ACHE (Acetylcholinesterase); ADRA1A (Alpha-1A adrenergic receptor); ADRA1B (Alpha-1B adrenergic receptor); ADRA1D (Alpha-1D adrenergic receptor); ADRA2A (Alpha-2A adrenergic receptor); ADRA2B (Alpha-2B adrenergic receptor); ADRA2C (Alpha-2C adrenergic receptor); ADRB1 (Beta-1 adrenergic receptor); ADRB2 (Beta-2 adrenergic receptor); ADRB3 (Beta-3 adrenergic receptor); CHRM1 (Muscarinic acetylcholine receptor M1); CHRM2 (Muscarinic acetylcholine receptor M2); CHRM3 (Muscarinic acetylcholine receptor M3); CHRM4 (Muscarinic acetylcholine receptor M4); CHRM5 (Muscarinic acetylcholine receptor M5); CHRNA1 (Acetylcholine receptor subunit alpha); CHRNA10 (Neuronal acetylcholine receptor subunit alpha-10); CHRNA2 (Neuronal acetylcholine receptor subunit alpha-2); CHRNA3 (Neuronal acetylcholine receptor subunit alpha-3); CHRNA4 (Neuronal acetylcholine receptor subunit alpha-4); CHRNA5 (Neuronal acetylcholine receptor subunit alpha-5); CHRNA6 (Neuronal acetylcholine receptor subunit alpha-6); CHRNA7 (Neuronal acetylcholine receptor subunit alpha-7); CHRNA9 (Neuronal acetylcholine receptor subunit alpha-9); CHRNB1 (Acetylcholine receptor subunit beta); CHRNB2 (Neuronal acetylcholine receptor subunit beta-2); CHRNB3 (Neuronal acetylcholine receptor subunit beta-3); CHRNB4 (Neuronal acetylcholine receptor subunit beta-4); CHRND (Acetylcholine receptor subunit delta); CHRNE (Acetylcholine receptor subunit epsilon); CHRNG (Acetylcholine receptor subunit gamma); COMT (Catechol O-methyltransferase); DRD1 (Dopamine receptor D1); DRD2 (Dopamine receptor D2); DRD3 (Dopamine receptor D3); DRD4 (Dopamine receptor D4); DRD5 (Dopamine receptor D5); GABBR1 (Gamma-aminobutyric acid type B receptor subunit 1); GABBR2 (Gamma-aminobutyric acid type B receptor subunit 2); GABRA1 (Gamma-aminobutyric acid receptor subunit alpha-1); GABRA2 (Gamma-aminobutyric acid receptor subunit alpha-2); GABRA3 (Gamma-aminobutyric acid receptor subunit alpha-3); GABRA4 (Gamma-aminobutyric acid receptor subunit alpha-4); GABRA5 (Gamma-aminobutyric acid receptor subunit alpha-5); GABRA6 (Gamma-aminobutyric acid receptor subunit alpha-6); GABRB1 (Gamma-aminobutyric acid receptor subunit beta-1); GABRB2 (Gamma-aminobutyric acid receptor subunit beta-2); GABRB3 (Gamma-aminobutyric acid receptor subunit beta-3); GABRG1 (Gamma-aminobutyric acid receptor subunit gamma-1); GABRG2 (Gamma-aminobutyric acid receptor subunit gamma-2); GABRG3 (Gamma-aminobutyric acid receptor subunit gamma-3); GLRA1 (Glycine receptor subunit alpha-1); GLRA2 (Glycine receptor subunit alpha-2); GLRA3 (Glycine receptor subunit alpha-3); GLRA4; GLRB (Glycine receptor subunit beta); GRIA1 (Glutamate receptor 1); GRIA2 (Glutamate receptor 2); GRIA3 (Glutamate receptor 3); GRIA4 (Glutamate receptor 4); GRIK1 (Glutamate receptor ionotropic, kainate 1); GRIK2 (Glutamate receptor ionotropic, kainate 2); GRIK3 (Glutamate receptor ionotropic, kainate 3); GRIK4 (Glutamate receptor ionotropic, kainate 4); GRIK5 (Glutamate receptor ionotropic, kainate 5); GRIN1 (Glutamate receptor ionotropic, NMDA 1); GRIN2A (Glutamate receptor ionotropic, NMDA 2A); GRIN2B (Glutamate receptor ionotropic, NMDA 2B); GRIN2C (Glutamate receptor ionotropic, NMDA 2C); GRIN2D (Glutamate receptor ionotropic, NMDA 2D); GRIN3A (Glutamate receptor ionotropic, NMDA 3A); GRIN3B (Glutamate receptor ionotropic, NMDA 3B); GRM1 (Metabotropic glutamate receptor 1); GRM2 (Metabotropic glutamate receptor 2); GRM3 (Metabotropic glutamate receptor 3); GRM4 (Metabotropic glutamate receptor 4); GRM5 (Metabotropic glutamate receptor 5); GRM6 (Metabotropic glutamate receptor 6); GRM7 (Metabotropic glutamate receptor 7); GRM8 (Metabotropic glutamate receptor 8); HTR1A (5-hydroxytryptamine receptor 1A); HTR1B (5-hydroxytryptamine receptor 1B); HTR1D (5-hydroxytryptamine receptor 1D); HTR1E (5-hydroxytryptamine receptor 1E); HTR1F (5-hydroxytryptamine receptor 1F); HTR2A (5-hydroxytryptamine receptor 2A); HTR2B (5-hydroxytryptamine receptor 2B); HTR2C (5-hydroxytryptamine receptor 2C); HTR3A (5-hydroxytryptamine receptor 3A); HTR3B (5-hydroxytryptamine receptor 3B); HTR3C (5-hydroxytryptamine receptor 3C); HTR3D (5-hydroxytryptamine receptor 3D); HTR3E (5-hydroxytryptamine receptor 3E); HTR4 (5-hydroxytryptamine receptor 4); HTR5A (5-hydroxytryptamine receptor 5A); HTR6 (5-hydroxytryptamine receptor 6); HTR7 (5-hydroxytryptamine receptor 7); SLC6A2 (Sodium-dependent noradrenaline transporter); SLC6A3 (Sodium-dependent dopamine transporter); SLC6A4 (Sodium-dependent serotonin transporter); SLC6A5 (Sodium- and chloride-dependent glycine transporter 2); SLC6A9 (Sodium- and chloride-dependent glycine transporter 1)